# SCF(TIR1) ubiquitin ligase complex, variant CUL2-RBX1B-SKP1A
Organism: Arabidopsis thaliana
Complex Portal accession: CPX-1578
Also called: CRL1 complex; Cullin-RING Ligase 1 complex; Cullin-RING ubiquitin Ligase 1 complex; Cullin-Really Interesting New Gene E3 Ligase 1; Cullin-RING E3 ubiquitin ligase 1; SCF-TIR1 ubiquitin-ligase complex
Assembly: Heterotetramer

SCF-TIR1 is a member of the SCF (Skp1-Cullin-F-box) E3 ubiquitin ligase family, which catalyse the last step of ubiquitination cascade, promoting transfer of ubiquitin from an E2 enzyme to form a covalent bond with a substrate lysine. It perceives auxin signal and degrades Aux/IAA transcription repressors.

Properties: CUL2 is elongated and functions as a scaffold in the complex. SKP1A binds to the N-terminal region of CUL2 and acts as an adapter recruiting the F-box protein TIR1 which binds to indole-3-acetic acid (IAA) and the substrate, Aux/IAA transcription repressors. RBX1B binds to the C-terminal cullin-homology domain of CUL2 and recruits E2 enzyme. The leucine-rich repeat domain of TIR1 contains an inositol hexakisphosphate co-factor and recognizes auxin and the Aux/IAA polypeptide substrate through a single surface pocket. Anchored to the base of the TIR1 pocket, auxin binds to a partially promiscuous site. Docked on top of auxin, the Aux/IAA substrate peptide occupies the rest of the TIR1 pocket and completely encloses the hormone-binding site. By filling in a hydrophobic cavity at the protein interface, auxin enhances the TIR1-substrate interactions by acting as a molecular glue.

Gene Ontology: response to auxin (GO:0009733); SCF ubiquitin ligase complex (GO:0019005); auxin-activated signaling pathway (GO:0009734)

Components:
1. myo-inositol hexakisphosphate (CHEBI:17401), 1 copy
2. zinc(2+) (CHEBI:29105), 3 copies
3. SKP1A (SKP1-like protein 1A, UniProt Q39255), 1 copy
4. TIR1 (Protein TRANSPORT INHIBITOR RESPONSE 1, UniProt Q570C0), 1 copy
5. RBX1B (RING-box protein 1b, UniProt Q9M2B0), 1 copy
6. CUL2 (Cullin-2, UniProt Q9SRZ0), 1 copy

Ligands: indole-3-acetic acid (IAA) (CHEBI:16411)
EC: 2.3.2.27
PDB structures: 2p1m, 2p1p, 3c6n, 3c6o, 3c6p
Evidence: biological system reconstruction evidence based on inference from background scientific knowledge used in manual assertion (ECO:0005547)
References: PMID 17410169, PMID 21554755